HMMR (hyaluronan mediated motility receptor)
Homo sapiens, PhosphoSitePlus regulatory sites

Protein type: Receptor, misc.
UniProt: O75330

Modified sites with a known effect (1):
- T703 phosphorylation: KENFALKtPLKEGNT | domain HMMR_C | function: intracellular localization | note: nuclear localization | PMID 28993511
